One subsystem of rhto, a genome-scale metabolic model of Rhodotorula toruloides: 199 reactions and 20 genes (part 1 of 2).

- D-glucose 6-phosphate → 1D-myo-inositol 1-phosphate in the cytoplasm. myo-inositol-1-phosphate synthase (EC 5.5.1.4), encoded by RHTO_06468. Included by getModelFromHomology
- 1D-myo-inositol 1-phosphate + H2O → myo-inositol + phosphate in the cytoplasm. myo-inositol 1-phosphatase (EC 3.1.3.25), encoded by RHTO_05640. Included by getModelFromHomology
- dihydroxyacetone phosphate ⇌ glyceraldehyde 3-phosphate in the cytoplasm. triose-phosphate isomerase (EC 5.3.1.1), encoded by RHTO_01329. Included by getModelFromHomology
- CDP-diacylglycerol (1-16:0, 2-16:1) + myo-inositol → H+ + CMP + 1-phosphatidyl-1D-myo-inositol (1-16:0, 2-16:1) in the endoplasmic reticulum membrane. PI synthase (1-16:0, 2-16:1), ER membrane (EC 2.7.8.11), encoded by RHTO_02741. Included by getModelFromHomology
- CDP-diacylglycerol (1-16:1, 2-16:1) + myo-inositol → H+ + CMP + 1-phosphatidyl-1D-myo-inositol (1-16:1, 2-16:1) in the endoplasmic reticulum membrane. PI synthase (1-16:1, 2-16:1), ER membrane (EC 2.7.8.11), encoded by RHTO_02741. Included by getModelFromHomology
- CDP-diacylglycerol (1-18:0, 2-16:1) + myo-inositol → H+ + CMP + 1-phosphatidyl-1D-myo-inositol (1-18:0, 2-16:1) in the endoplasmic reticulum membrane. PI synthase (1-18:0, 2-16:1), ER membrane (EC 2.7.8.11), encoded by RHTO_02741. Included by getModelFromHomology
- CDP-diacylglycerol (1-18:1, 2-16:1) + myo-inositol → H+ + CMP + 1-phosphatidyl-1D-myo-inositol (1-18:1, 2-16:1) in the endoplasmic reticulum membrane. PI synthase (1-18:1, 2-16:1), ER membrane (EC 2.7.8.11), encoded by RHTO_02741. Included by getModelFromHomology
- CDP-diacylglycerol (1-16:0, 2-18:1) + myo-inositol → H+ + CMP + 1-phosphatidyl-1D-myo-inositol (1-16:0, 2-18:1) in the endoplasmic reticulum membrane. PI synthase (1-16:0, 2-18:1), ER membrane (EC 2.7.8.11), encoded by RHTO_02741. Included by getModelFromHomology
- CDP-diacylglycerol (1-16:1, 2-18:1) + myo-inositol → H+ + CMP + 1-phosphatidyl-1D-myo-inositol (1-16:1, 2-18:1) in the endoplasmic reticulum membrane. PI synthase (1-16:1, 2-18:1), ER membrane (EC 2.7.8.11), encoded by RHTO_02741. Included by getModelFromHomology
- CDP-diacylglycerol (1-18:0, 2-18:1) + myo-inositol → H+ + CMP + 1-phosphatidyl-1D-myo-inositol (1-18:0, 2-18:1) in the endoplasmic reticulum membrane. PI synthase (1-18:0, 2-18:1), ER membrane (EC 2.7.8.11), encoded by RHTO_02741. Included by getModelFromHomology
- CDP-diacylglycerol (1-18:1, 2-18:1) + myo-inositol → H+ + CMP + 1-phosphatidyl-1D-myo-inositol (1-18:1, 2-18:1) in the endoplasmic reticulum membrane. PI synthase (1-18:1, 2-18:1), ER membrane (EC 2.7.8.11), encoded by RHTO_02741. Included by getModelFromHomology
- 1-phosphatidyl-1D-myo-inositol (1-16:0, 2-16:1) + ATP → H+ + ADP + 1-phosphatidyl-1D-myo-inositol 4-phosphate (1-16:0, 2-16:1) in the vacuolar membrane. phosphatidylinositol 4-kinase (1-16:0, 2-16:1), vacuolar membrane (EC 2.7.1.67), encoded by RHTO_02338. Included by getModelFromHomology
- ATP + 1-phosphatidyl-1D-myo-inositol (1-16:1, 2-16:1) → H+ + ADP + 1-phosphatidyl-1D-myo-inositol 4-phosphate (1-16:1, 2-16:1) in the vacuolar membrane. phosphatidylinositol 4-kinase (1-16:1, 2-16:1), vacuolar membrane (EC 2.7.1.67), encoded by RHTO_02338. Included by getModelFromHomology
- ATP + 1-phosphatidyl-1D-myo-inositol (1-18:0, 2-16:1) → H+ + ADP + 1-phosphatidyl-1D-myo-inositol 4-phosphate (1-18:0, 2-16:1) in the vacuolar membrane. phosphatidylinositol 4-kinase (1-18:0, 2-16:1), vacuolar membrane (EC 2.7.1.67), encoded by RHTO_02338. Included by getModelFromHomology
- ATP + 1-phosphatidyl-1D-myo-inositol (1-18:1, 2-16:1) → H+ + ADP + 1-phosphatidyl-1D-myo-inositol 4-phosphate (1-18:1, 2-16:1) in the vacuolar membrane. phosphatidylinositol 4-kinase (1-18:1, 2-16:1), vacuolar membrane (EC 2.7.1.67), encoded by RHTO_02338. Included by getModelFromHomology
- ATP + 1-phosphatidyl-1D-myo-inositol (1-16:0, 2-18:1) → H+ + ADP + 1-phosphatidyl-1D-myo-inositol 4-phosphate (1-16:0, 2-18:1) in the vacuolar membrane. phosphatidylinositol 4-kinase (1-16:0, 2-18:1), vacuolar membrane (EC 2.7.1.67), encoded by RHTO_02338. Included by getModelFromHomology
- ATP + 1-phosphatidyl-1D-myo-inositol (1-16:1, 2-18:1) → H+ + ADP + 1-phosphatidyl-1D-myo-inositol 4-phosphate (1-16:1, 2-18:1) in the vacuolar membrane. phosphatidylinositol 4-kinase (1-16:1, 2-18:1), vacuolar membrane (EC 2.7.1.67), encoded by RHTO_02338. Included by getModelFromHomology
- ATP + 1-phosphatidyl-1D-myo-inositol (1-18:0, 2-18:1) → H+ + ADP + 1-phosphatidyl-1D-myo-inositol 4-phosphate (1-18:0, 2-18:1) in the vacuolar membrane. phosphatidylinositol 4-kinase (1-18:0, 2-18:1), vacuolar membrane (EC 2.7.1.67), encoded by RHTO_02338. Included by getModelFromHomology
- ATP + 1-phosphatidyl-1D-myo-inositol (1-18:1, 2-18:1) → H+ + ADP + 1-phosphatidyl-1D-myo-inositol 4-phosphate (1-18:1, 2-18:1) in the vacuolar membrane. phosphatidylinositol 4-kinase (1-18:1, 2-18:1), vacuolar membrane (EC 2.7.1.67), encoded by RHTO_02338. Included by getModelFromHomology
- ATP + 1-phosphatidyl-1D-myo-inositol (1-16:0, 2-16:1) → ADP + H+ + 1-phosphatidyl-1D-myo-inositol 4-phosphate (1-16:0, 2-16:1) in the nucleus. phosphatidylinositol 4-kinase (1-16:0, 2-16:1), nucleus (EC 2.7.1.67), encoded by RHTO_02780 or RHTO_03971. Included by getModelFromHomology
- ATP + 1-phosphatidyl-1D-myo-inositol 4-phosphate (1-16:0, 2-16:1) → ADP + H+ + 1-phosphatidyl-1D-myo-inositol 4,5-bisphosphate (1-16:0, 2-16:1) in the nucleus. PI 4-P 5-kinase (1-16:0, 2-16:1), nucleus (EC 2.7.1.68), encoded by RHTO_00646. Included by getModelFromHomology
- H2O + 1-phosphatidyl-1D-myo-inositol 4,5-bisphosphate (1-16:0, 2-16:1) → 1D-myo-inositol 1,4,5-trisphosphate + H+ + diglyceride (1-16:0, 2-16:1) in the nucleus. PI 4,5-P2 phospholipase C (1-16:0, 2-16:1), nucleus (EC 3.1.4.11), encoded by RHTO_03876. Included by getModelFromHomology
- 1D-myo-inositol 1,4,5-trisphosphate + ATP + H+ → 1D-myo-inositol 1,4,5,6-tetrakisphosphate + ADP in the nucleus. inositol-1,4,5-triphosphate 6-kinase, nucleus (EC 2.7.1.151), encoded by RHTO_06284. Included by getModelFromHomology
- 1D-myo-inositol 1,4,5,6-tetrakisphosphate + ATP + H+ → ADP + myo-inositol 1,3,4,5,6-pentakisphosphate in the nucleus. inositol-1,4,5,6- tetrakisphosphate 3-kinase, nucleus (EC 2.7.1.151), encoded by RHTO_06284. Included by getModelFromHomology
- 1D-myo-inositol 1,4,5-trisphosphate + ATP + H+ → 1D-myo-inositol 1,3,4,5-tetrakisphosphate + ADP in the nucleus. inositol-1,4,5-trisphosphate 3-kinase, nucleus (EC 2.7.1.151), encoded by RHTO_06284. Included by getModelFromHomology
- 1D-myo-inositol 1,3,4,5-tetrakisphosphate + ATP + H+ → ADP + myo-inositol 1,3,4,5,6-pentakisphosphate in the nucleus. inositol-1,3,4,5-triphosphate 6-kinase, nucleus (EC 2.7.1.151), encoded by RHTO_06284. Included by getModelFromHomology
- ATP + 1-phosphatidyl-1D-myo-inositol (1-16:1, 2-16:1) → ADP + H+ + 1-phosphatidyl-1D-myo-inositol 4-phosphate (1-16:1, 2-16:1) in the nucleus. phosphatidylinositol 4-kinase (1-16:1, 2-16:1), nucleus (EC 2.7.1.67), encoded by RHTO_02780 or RHTO_03971. Included by getModelFromHomology
- ATP + 1-phosphatidyl-1D-myo-inositol 4-phosphate (1-16:1, 2-16:1) → ADP + H+ + 1-phosphatidyl-1D-myo-inositol 4,5-bisphosphate (1-16:1, 2-16:1) in the nucleus. PI 4-P 5-kinase (1-16:1, 2-16:1), nucleus (EC 2.7.1.68), encoded by RHTO_00646. Included by getModelFromHomology
- H2O + 1-phosphatidyl-1D-myo-inositol 4,5-bisphosphate (1-16:1, 2-16:1) → 1D-myo-inositol 1,4,5-trisphosphate + H+ + diglyceride (1-16:1, 2-16:1) in the nucleus. PI 4,5-P2 phospholipase C (1-16:1, 2-16:1), nucleus (EC 3.1.4.11), encoded by RHTO_03876. Included by getModelFromHomology
- ATP + 1-phosphatidyl-1D-myo-inositol (1-18:0, 2-16:1) → ADP + H+ + 1-phosphatidyl-1D-myo-inositol 4-phosphate (1-18:0, 2-16:1) in the nucleus. phosphatidylinositol 4-kinase (1-18:0, 2-16:1), nucleus (EC 2.7.1.67), encoded by RHTO_02780 or RHTO_03971. Included by getModelFromHomology
- ATP + 1-phosphatidyl-1D-myo-inositol 4-phosphate (1-18:0, 2-16:1) → ADP + H+ + 1-phosphatidyl-1D-myo-inositol 4,5-bisphosphate (1-18:0, 2-16:1) in the nucleus. PI 4-P 5-kinase (1-18:0, 2-16:1), nucleus (EC 2.7.1.68), encoded by RHTO_00646. Included by getModelFromHomology
- H2O + 1-phosphatidyl-1D-myo-inositol 4,5-bisphosphate (1-18:0, 2-16:1) → 1D-myo-inositol 1,4,5-trisphosphate + H+ + diglyceride (1-18:0, 2-16:1) in the nucleus. PI 4,5-P2 phospholipase C (1-18:0, 2-16:1), nucleus (EC 3.1.4.11), encoded by RHTO_03876. Included by getModelFromHomology
- ATP + 1-phosphatidyl-1D-myo-inositol (1-18:1, 2-16:1) → ADP + H+ + 1-phosphatidyl-1D-myo-inositol 4-phosphate (1-18:1, 2-16:1) in the nucleus. phosphatidylinositol 4-kinase (1-18:1, 2-16:1), nucleus (EC 2.7.1.67), encoded by RHTO_02780 or RHTO_03971. Included by getModelFromHomology
- ATP + 1-phosphatidyl-1D-myo-inositol 4-phosphate (1-18:1, 2-16:1) → ADP + H+ + 1-phosphatidyl-1D-myo-inositol 4,5-bisphosphate (1-18:1, 2-16:1) in the nucleus. PI 4-P 5-kinase (1-18:1, 2-16:1), nucleus (EC 2.7.1.68), encoded by RHTO_00646. Included by getModelFromHomology
- H2O + 1-phosphatidyl-1D-myo-inositol 4,5-bisphosphate (1-18:1, 2-16:1) → 1D-myo-inositol 1,4,5-trisphosphate + H+ + diglyceride (1-18:1, 2-16:1) in the nucleus. PI 4,5-P2 phospholipase C (1-18:1, 2-16:1), nucleus (EC 3.1.4.11), encoded by RHTO_03876. Included by getModelFromHomology
- ATP + 1-phosphatidyl-1D-myo-inositol (1-16:0, 2-18:1) → ADP + H+ + 1-phosphatidyl-1D-myo-inositol 4-phosphate (1-16:0, 2-18:1) in the nucleus. phosphatidylinositol 4-kinase (1-16:0, 2-18:1), nucleus (EC 2.7.1.67), encoded by RHTO_02780 or RHTO_03971. Included by getModelFromHomology
- ATP + 1-phosphatidyl-1D-myo-inositol 4-phosphate (1-16:0, 2-18:1) → ADP + H+ + 1-phosphatidyl-1D-myo-inositol 4,5-bisphosphate (1-16:0, 2-18:1) in the nucleus. PI 4-P 5-kinase (1-16:0, 2-18:1), nucleus (EC 2.7.1.68), encoded by RHTO_00646. Included by getModelFromHomology
- H2O + 1-phosphatidyl-1D-myo-inositol 4,5-bisphosphate (1-16:0, 2-18:1) → 1D-myo-inositol 1,4,5-trisphosphate + H+ + diglyceride (1-16:0, 2-18:1) in the nucleus. PI 4,5-P2 phospholipase C (1-16:0, 2-18:1), nucleus (EC 3.1.4.11), encoded by RHTO_03876. Included by getModelFromHomology
- ATP + 1-phosphatidyl-1D-myo-inositol (1-16:1, 2-18:1) → ADP + H+ + 1-phosphatidyl-1D-myo-inositol 4-phosphate (1-16:1, 2-18:1) in the nucleus. phosphatidylinositol 4-kinase (1-16:1, 2-18:1), nucleus (EC 2.7.1.67), encoded by RHTO_02780 or RHTO_03971. Included by getModelFromHomology
- ATP + 1-phosphatidyl-1D-myo-inositol 4-phosphate (1-16:1, 2-18:1) → ADP + H+ + 1-phosphatidyl-1D-myo-inositol 4,5-bisphosphate (1-16:1, 2-18:1) in the nucleus. PI 4-P 5-kinase (1-16:1, 2-18:1), nucleus (EC 2.7.1.68), encoded by RHTO_00646. Included by getModelFromHomology
- H2O + 1-phosphatidyl-1D-myo-inositol 4,5-bisphosphate (1-16:1, 2-18:1) → 1D-myo-inositol 1,4,5-trisphosphate + H+ + diglyceride (1-16:1, 2-18:1) in the nucleus. PI 4,5-P2 phospholipase C (1-16:1, 2-18:1), nucleus (EC 3.1.4.11), encoded by RHTO_03876. Included by getModelFromHomology
- ATP + 1-phosphatidyl-1D-myo-inositol (1-18:0, 2-18:1) → ADP + H+ + 1-phosphatidyl-1D-myo-inositol 4-phosphate (1-18:0, 2-18:1) in the nucleus. phosphatidylinositol 4-kinase (1-18:0, 2-18:1), nucleus (EC 2.7.1.67), encoded by RHTO_02780 or RHTO_03971. Included by getModelFromHomology
- ATP + 1-phosphatidyl-1D-myo-inositol 4-phosphate (1-18:0, 2-18:1) → ADP + H+ + 1-phosphatidyl-1D-myo-inositol 4,5-bisphosphate (1-18:0, 2-18:1) in the nucleus. PI 4-P 5-kinase (1-18:0, 2-18:1), nucleus (EC 2.7.1.68), encoded by RHTO_00646. Included by getModelFromHomology
- H2O + 1-phosphatidyl-1D-myo-inositol 4,5-bisphosphate (1-18:0, 2-18:1) → 1D-myo-inositol 1,4,5-trisphosphate + H+ + diglyceride (1-18:0, 2-18:1) in the nucleus. PI 4,5-P2 phospholipase C (1-18:0, 2-18:1), nucleus (EC 3.1.4.11), encoded by RHTO_03876. Included by getModelFromHomology
- ATP + 1-phosphatidyl-1D-myo-inositol (1-18:1, 2-18:1) → ADP + H+ + 1-phosphatidyl-1D-myo-inositol 4-phosphate (1-18:1, 2-18:1) in the nucleus. phosphatidylinositol 4-kinase (1-18:1, 2-18:1), nucleus (EC 2.7.1.67), encoded by RHTO_02780 or RHTO_03971. Included by getModelFromHomology
- ATP + 1-phosphatidyl-1D-myo-inositol 4-phosphate (1-18:1, 2-18:1) → ADP + H+ + 1-phosphatidyl-1D-myo-inositol 4,5-bisphosphate (1-18:1, 2-18:1) in the nucleus. PI 4-P 5-kinase (1-18:1, 2-18:1), nucleus (EC 2.7.1.68), encoded by RHTO_00646. Included by getModelFromHomology
- H2O + 1-phosphatidyl-1D-myo-inositol 4,5-bisphosphate (1-18:1, 2-18:1) → 1D-myo-inositol 1,4,5-trisphosphate + H+ + diglyceride (1-18:1, 2-18:1) in the nucleus. PI 4,5-P2 phospholipase C (1-18:1, 2-18:1), nucleus (EC 3.1.4.11), encoded by RHTO_03876. Included by getModelFromHomology
- 1-phosphatidyl-1D-myo-inositol (1-16:0, 2-16:1) + ATP → H+ + ADP + 1-phosphatidyl-1D-myo-inositol 3-phosphate (1-16:0, 2-16:1) in the vacuolar membrane. phosphatidylinositol 3-kinase (1-16:0, 2-16:1), vacuolar membrane (EC 2.7.1.137, 2.7.11.1), encoded by RHTO_00351 and RHTO_02082. Included by getModelFromHomology
- ATP + 1-phosphatidyl-1D-myo-inositol 3-phosphate (1-16:0, 2-16:1) → H+ + ADP + 1-phosphatidyl-1D-myo-inositol 3,5-bisphosphate (1-16:0, 2-16:1) in the vacuolar membrane. PI 3-P 5-kinase (1-16:0, 2-16:1), vacuolar membrane (EC 2.7.1.150), encoded by RHTO_03528. Included by getModelFromHomology
- ATP + 1-phosphatidyl-1D-myo-inositol (1-16:1, 2-16:1) → H+ + ADP + 1-phosphatidyl-1D-myo-inositol 3-phosphate (1-16:1, 2-16:1) in the vacuolar membrane. phosphatidylinositol 3-kinase (1-16:1, 2-16:1), vacuolar membrane (EC 2.7.1.137, 2.7.11.1), encoded by RHTO_00351 and RHTO_02082. Included by getModelFromHomology
- ATP + 1-phosphatidyl-1D-myo-inositol 3-phosphate (1-16:1, 2-16:1) → H+ + ADP + 1-phosphatidyl-1D-myo-inositol 3,5-bisphosphate (1-16:1, 2-16:1) in the vacuolar membrane. PI 3-P 5-kinase (1-16:1, 2-16:1), vacuolar membrane (EC 2.7.1.150), encoded by RHTO_03528. Included by getModelFromHomology
- ATP + 1-phosphatidyl-1D-myo-inositol (1-18:0, 2-16:1) → H+ + ADP + 1-phosphatidyl-1D-myo-inositol 3-phosphate (1-18:0, 2-16:1) in the vacuolar membrane. phosphatidylinositol 3-kinase (1-18:0, 2-16:1), vacuolar membrane (EC 2.7.1.137, 2.7.11.1), encoded by RHTO_00351 and RHTO_02082. Included by getModelFromHomology
- ATP + 1-phosphatidyl-1D-myo-inositol 3-phosphate (1-18:0, 2-16:1) → H+ + ADP + 1-phosphatidyl-1D-myo-inositol 3,5-bisphosphate (1-18:0, 2-16:1) in the vacuolar membrane. PI 3-P 5-kinase (1-18:0, 2-16:1), vacuolar membrane (EC 2.7.1.150), encoded by RHTO_03528. Included by getModelFromHomology
- ATP + 1-phosphatidyl-1D-myo-inositol (1-18:1, 2-16:1) → H+ + ADP + 1-phosphatidyl-1D-myo-inositol 3-phosphate (1-18:1, 2-16:1) in the vacuolar membrane. phosphatidylinositol 3-kinase (1-18:1, 2-16:1), vacuolar membrane (EC 2.7.1.137, 2.7.11.1), encoded by RHTO_00351 and RHTO_02082. Included by getModelFromHomology
- ATP + 1-phosphatidyl-1D-myo-inositol 3-phosphate (1-18:1, 2-16:1) → H+ + ADP + 1-phosphatidyl-1D-myo-inositol 3,5-bisphosphate (1-18:1, 2-16:1) in the vacuolar membrane. PI 3-P 5-kinase (1-18:1, 2-16:1), vacuolar membrane (EC 2.7.1.150), encoded by RHTO_03528. Included by getModelFromHomology
- ATP + 1-phosphatidyl-1D-myo-inositol (1-16:0, 2-18:1) → H+ + ADP + 1-phosphatidyl-1D-myo-inositol 3-phosphate (1-16:0, 2-18:1) in the vacuolar membrane. phosphatidylinositol 3-kinase (1-16:0, 2-18:1), vacuolar membrane (EC 2.7.1.137, 2.7.11.1), encoded by RHTO_00351 and RHTO_02082. Included by getModelFromHomology
- ATP + 1-phosphatidyl-1D-myo-inositol 3-phosphate (1-16:0, 2-18:1) → H+ + ADP + 1-phosphatidyl-1D-myo-inositol 3,5-bisphosphate (1-16:0, 2-18:1) in the vacuolar membrane. PI 3-P 5-kinase (1-16:0, 2-18:1), vacuolar membrane (EC 2.7.1.150), encoded by RHTO_03528. Included by getModelFromHomology
- ATP + 1-phosphatidyl-1D-myo-inositol (1-16:1, 2-18:1) → H+ + ADP + 1-phosphatidyl-1D-myo-inositol 3-phosphate (1-16:1, 2-18:1) in the vacuolar membrane. phosphatidylinositol 3-kinase (1-16:1, 2-18:1), vacuolar membrane (EC 2.7.1.137, 2.7.11.1), encoded by RHTO_00351 and RHTO_02082. Included by getModelFromHomology
- ATP + 1-phosphatidyl-1D-myo-inositol 3-phosphate (1-16:1, 2-18:1) → H+ + ADP + 1-phosphatidyl-1D-myo-inositol 3,5-bisphosphate (1-16:1, 2-18:1) in the vacuolar membrane. PI 3-P 5-kinase (1-16:1, 2-18:1), vacuolar membrane (EC 2.7.1.150), encoded by RHTO_03528. Included by getModelFromHomology
- ATP + 1-phosphatidyl-1D-myo-inositol (1-18:0, 2-18:1) → H+ + ADP + 1-phosphatidyl-1D-myo-inositol 3-phosphate (1-18:0, 2-18:1) in the vacuolar membrane. phosphatidylinositol 3-kinase (1-18:0, 2-18:1), vacuolar membrane (EC 2.7.1.137, 2.7.11.1), encoded by RHTO_00351 and RHTO_02082. Included by getModelFromHomology
- ATP + 1-phosphatidyl-1D-myo-inositol 3-phosphate (1-18:0, 2-18:1) → H+ + ADP + 1-phosphatidyl-1D-myo-inositol 3,5-bisphosphate (1-18:0, 2-18:1) in the vacuolar membrane. PI 3-P 5-kinase (1-18:0, 2-18:1), vacuolar membrane (EC 2.7.1.150), encoded by RHTO_03528. Included by getModelFromHomology
- ATP + 1-phosphatidyl-1D-myo-inositol (1-18:1, 2-18:1) → H+ + ADP + 1-phosphatidyl-1D-myo-inositol 3-phosphate (1-18:1, 2-18:1) in the vacuolar membrane. phosphatidylinositol 3-kinase (1-18:1, 2-18:1), vacuolar membrane (EC 2.7.1.137, 2.7.11.1), encoded by RHTO_00351 and RHTO_02082. Included by getModelFromHomology
- ATP + 1-phosphatidyl-1D-myo-inositol 3-phosphate (1-18:1, 2-18:1) → H+ + ADP + 1-phosphatidyl-1D-myo-inositol 3,5-bisphosphate (1-18:1, 2-18:1) in the vacuolar membrane. PI 3-P 5-kinase (1-18:1, 2-18:1), vacuolar membrane (EC 2.7.1.150), encoded by RHTO_03528. Included by getModelFromHomology
- H2O + 1-phosphatidyl-1D-myo-inositol 4,5-bisphosphate (1-16:0, 2-16:1) → H+ + diglyceride (1-16:0, 2-16:1) + 1D-myo-inositol 1,4,5-trisphosphate in the cytoplasm. PI 4,5-P2 phospholipase C (1-16:0, 2-16:1), cytoplasm (EC 3.1.4.11), encoded by RHTO_03876. Included by getModelFromHomology
- H2O + 1-phosphatidyl-1D-myo-inositol 4,5-bisphosphate (1-16:1, 2-16:1) → H+ + 1D-myo-inositol 1,4,5-trisphosphate + diglyceride (1-16:1, 2-16:1) in the cytoplasm. PI 4,5-P2 phospholipase C (1-16:1, 2-16:1), cytoplasm (EC 3.1.4.11), encoded by RHTO_03876. Included by getModelFromHomology
- H2O + 1-phosphatidyl-1D-myo-inositol 4,5-bisphosphate (1-18:0, 2-16:1) → H+ + 1D-myo-inositol 1,4,5-trisphosphate + diglyceride (1-18:0, 2-16:1) in the cytoplasm. PI 4,5-P2 phospholipase C (1-18:0, 2-16:1), cytoplasm (EC 3.1.4.11), encoded by RHTO_03876. Included by getModelFromHomology
- H2O + 1-phosphatidyl-1D-myo-inositol 4,5-bisphosphate (1-18:1, 2-16:1) → H+ + 1D-myo-inositol 1,4,5-trisphosphate + diglyceride (1-18:1, 2-16:1) in the cytoplasm. PI 4,5-P2 phospholipase C (1-18:1, 2-16:1), cytoplasm (EC 3.1.4.11), encoded by RHTO_03876. Included by getModelFromHomology
- H2O + 1-phosphatidyl-1D-myo-inositol 4,5-bisphosphate (1-16:0, 2-18:1) → H+ + 1D-myo-inositol 1,4,5-trisphosphate + diglyceride (1-16:0, 2-18:1) in the cytoplasm. PI 4,5-P2 phospholipase C (1-16:0, 2-18:1), cytoplasm (EC 3.1.4.11), encoded by RHTO_03876. Included by getModelFromHomology
- H2O + 1-phosphatidyl-1D-myo-inositol 4,5-bisphosphate (1-16:1, 2-18:1) → H+ + 1D-myo-inositol 1,4,5-trisphosphate + diglyceride (1-16:1, 2-18:1) in the cytoplasm. PI 4,5-P2 phospholipase C (1-16:1, 2-18:1), cytoplasm (EC 3.1.4.11), encoded by RHTO_03876. Included by getModelFromHomology
- H2O + 1-phosphatidyl-1D-myo-inositol 4,5-bisphosphate (1-18:0, 2-18:1) → H+ + 1D-myo-inositol 1,4,5-trisphosphate + diglyceride (1-18:0, 2-18:1) in the cytoplasm. PI 4,5-P2 phospholipase C (1-18:0, 2-18:1), cytoplasm (EC 3.1.4.11), encoded by RHTO_03876. Included by getModelFromHomology
- H2O + 1-phosphatidyl-1D-myo-inositol 4,5-bisphosphate (1-18:1, 2-18:1) → H+ + 1D-myo-inositol 1,4,5-trisphosphate + diglyceride (1-18:1, 2-18:1) in the cytoplasm. PI 4,5-P2 phospholipase C (1-18:1, 2-18:1), cytoplasm (EC 3.1.4.11), encoded by RHTO_03876. Included by getModelFromHomology
- H2O + 1-phosphatidyl-1D-myo-inositol 3-phosphate (1-16:0, 2-16:1) → phosphate + 1-phosphatidyl-1D-myo-inositol (1-16:0, 2-16:1) in the endoplasmic reticulum membrane. PI 3-P phosphatase (1-16:0, 2-16:1), ER membrane (EC 3.1.3.-), encoded by RHTO_03093 or RHTO_06596. Included by getModelFromHomology
- H2O + 1-phosphatidyl-1D-myo-inositol 3-phosphate (1-16:1, 2-16:1) → phosphate + 1-phosphatidyl-1D-myo-inositol (1-16:1, 2-16:1) in the endoplasmic reticulum membrane. PI 3-P phosphatase (1-16:1, 2-16:1), ER membrane (EC 3.1.3.-), encoded by RHTO_03093 or RHTO_06596. Included by getModelFromHomology
- H2O + 1-phosphatidyl-1D-myo-inositol 3-phosphate (1-18:0, 2-16:1) → phosphate + 1-phosphatidyl-1D-myo-inositol (1-18:0, 2-16:1) in the endoplasmic reticulum membrane. PI 3-P phosphatase (1-18:0, 2-16:1), ER membrane (EC 3.1.3.-), encoded by RHTO_03093 or RHTO_06596. Included by getModelFromHomology
- H2O + 1-phosphatidyl-1D-myo-inositol 3-phosphate (1-18:1, 2-16:1) → phosphate + 1-phosphatidyl-1D-myo-inositol (1-18:1, 2-16:1) in the endoplasmic reticulum membrane. PI 3-P phosphatase (1-18:1, 2-16:1), ER membrane (EC 3.1.3.-), encoded by RHTO_03093 or RHTO_06596. Included by getModelFromHomology
- H2O + 1-phosphatidyl-1D-myo-inositol 3-phosphate (1-16:0, 2-18:1) → phosphate + 1-phosphatidyl-1D-myo-inositol (1-16:0, 2-18:1) in the endoplasmic reticulum membrane. PI 3-P phosphatase (1-16:0, 2-18:1), ER membrane (EC 3.1.3.-), encoded by RHTO_03093 or RHTO_06596. Included by getModelFromHomology
- H2O + 1-phosphatidyl-1D-myo-inositol 3-phosphate (1-16:1, 2-18:1) → phosphate + 1-phosphatidyl-1D-myo-inositol (1-16:1, 2-18:1) in the endoplasmic reticulum membrane. PI 3-P phosphatase (1-16:1, 2-18:1), ER membrane (EC 3.1.3.-), encoded by RHTO_03093 or RHTO_06596. Included by getModelFromHomology
- H2O + 1-phosphatidyl-1D-myo-inositol 3-phosphate (1-18:0, 2-18:1) → phosphate + 1-phosphatidyl-1D-myo-inositol (1-18:0, 2-18:1) in the endoplasmic reticulum membrane. PI 3-P phosphatase (1-18:0, 2-18:1), ER membrane (EC 3.1.3.-), encoded by RHTO_03093 or RHTO_06596. Included by getModelFromHomology
- H2O + 1-phosphatidyl-1D-myo-inositol 3-phosphate (1-18:1, 2-18:1) → phosphate + 1-phosphatidyl-1D-myo-inositol (1-18:1, 2-18:1) in the endoplasmic reticulum membrane. PI 3-P phosphatase (1-18:1, 2-18:1), ER membrane (EC 3.1.3.-), encoded by RHTO_03093 or RHTO_06596. Included by getModelFromHomology
- H2O + 1-phosphatidyl-1D-myo-inositol 3-phosphate (1-16:0, 2-16:1) → phosphate + 1-phosphatidyl-1D-myo-inositol (1-16:0, 2-16:1) in the Golgi membrane. PI 3-P phosphatase (1-16:0, 2-16:1), Golgi membrane (EC 3.1.3.-), encoded by RHTO_03093 or RHTO_06596. Included by getModelFromHomology
- 1-phosphatidyl-1D-myo-inositol (1-16:0, 2-16:1) + ATP → H+ + ADP + 1-phosphatidyl-1D-myo-inositol 4-phosphate (1-16:0, 2-16:1) in the Golgi membrane. phosphatidylinositol 4-kinase (1-16:0, 2-16:1), Golgi membrane (EC 2.7.1.67), encoded by (RHTO_04987 and RHTO_02780) or RHTO_03971. Included by getModelFromHomology
- H2O + 1-phosphatidyl-1D-myo-inositol 4-phosphate (1-16:0, 2-16:1) → phosphate + 1-phosphatidyl-1D-myo-inositol (1-16:0, 2-16:1) in the Golgi membrane. PI 4-P phosphatase (1-16:0, 2-16:1), Golgi membrane (EC 3.1.3.-), encoded by RHTO_03093 or RHTO_06596. Included by getModelFromHomology
- H2O + 1-phosphatidyl-1D-myo-inositol 3-phosphate (1-16:1, 2-16:1) → phosphate + 1-phosphatidyl-1D-myo-inositol (1-16:1, 2-16:1) in the Golgi membrane. PI 3-P phosphatase (1-16:1, 2-16:1), Golgi membrane (EC 3.1.3.-), encoded by RHTO_03093 or RHTO_06596. Included by getModelFromHomology
- ATP + 1-phosphatidyl-1D-myo-inositol (1-16:1, 2-16:1) → H+ + ADP + 1-phosphatidyl-1D-myo-inositol 4-phosphate (1-16:1, 2-16:1) in the Golgi membrane. phosphatidylinositol 4-kinase (1-16:1, 2-16:1), Golgi membrane (EC 2.7.1.67), encoded by (RHTO_04987 and RHTO_02780) or RHTO_03971. Included by getModelFromHomology
- H2O + 1-phosphatidyl-1D-myo-inositol 4-phosphate (1-16:1, 2-16:1) → phosphate + 1-phosphatidyl-1D-myo-inositol (1-16:1, 2-16:1) in the Golgi membrane. PI 4-P phosphatase (1-16:1, 2-16:1), Golgi membrane (EC 3.1.3.-), encoded by RHTO_03093 or RHTO_06596. Included by getModelFromHomology
- H2O + 1-phosphatidyl-1D-myo-inositol 3-phosphate (1-18:0, 2-16:1) → phosphate + 1-phosphatidyl-1D-myo-inositol (1-18:0, 2-16:1) in the Golgi membrane. PI 3-P phosphatase (1-18:0, 2-16:1), Golgi membrane (EC 3.1.3.-), encoded by RHTO_03093 or RHTO_06596. Included by getModelFromHomology
- ATP + 1-phosphatidyl-1D-myo-inositol (1-18:0, 2-16:1) → H+ + ADP + 1-phosphatidyl-1D-myo-inositol 4-phosphate (1-18:0, 2-16:1) in the Golgi membrane. phosphatidylinositol 4-kinase (1-18:0, 2-16:1), Golgi membrane (EC 2.7.1.67), encoded by (RHTO_04987 and RHTO_02780) or RHTO_03971. Included by getModelFromHomology
- H2O + 1-phosphatidyl-1D-myo-inositol 4-phosphate (1-18:0, 2-16:1) → phosphate + 1-phosphatidyl-1D-myo-inositol (1-18:0, 2-16:1) in the Golgi membrane. PI 4-P phosphatase (1-18:0, 2-16:1), Golgi membrane (EC 3.1.3.-), encoded by RHTO_03093 or RHTO_06596. Included by getModelFromHomology
- H2O + 1-phosphatidyl-1D-myo-inositol 3-phosphate (1-18:1, 2-16:1) → phosphate + 1-phosphatidyl-1D-myo-inositol (1-18:1, 2-16:1) in the Golgi membrane. PI 3-P phosphatase (1-18:1, 2-16:1), Golgi membrane (EC 3.1.3.-), encoded by RHTO_03093 or RHTO_06596. Included by getModelFromHomology
- ATP + 1-phosphatidyl-1D-myo-inositol (1-18:1, 2-16:1) → H+ + ADP + 1-phosphatidyl-1D-myo-inositol 4-phosphate (1-18:1, 2-16:1) in the Golgi membrane. phosphatidylinositol 4-kinase (1-18:1, 2-16:1), Golgi membrane (EC 2.7.1.67), encoded by (RHTO_04987 and RHTO_02780) or RHTO_03971. Included by getModelFromHomology
- H2O + 1-phosphatidyl-1D-myo-inositol 4-phosphate (1-18:1, 2-16:1) → phosphate + 1-phosphatidyl-1D-myo-inositol (1-18:1, 2-16:1) in the Golgi membrane. PI 4-P phosphatase (1-18:1, 2-16:1), Golgi membrane (EC 3.1.3.-), encoded by RHTO_03093 or RHTO_06596. Included by getModelFromHomology
- H2O + 1-phosphatidyl-1D-myo-inositol 3-phosphate (1-16:0, 2-18:1) → phosphate + 1-phosphatidyl-1D-myo-inositol (1-16:0, 2-18:1) in the Golgi membrane. PI 3-P phosphatase (1-16:0, 2-18:1), Golgi membrane (EC 3.1.3.-), encoded by RHTO_03093 or RHTO_06596. Included by getModelFromHomology
- ATP + 1-phosphatidyl-1D-myo-inositol (1-16:0, 2-18:1) → H+ + ADP + 1-phosphatidyl-1D-myo-inositol 4-phosphate (1-16:0, 2-18:1) in the Golgi membrane. phosphatidylinositol 4-kinase (1-16:0, 2-18:1), Golgi membrane (EC 2.7.1.67), encoded by (RHTO_04987 and RHTO_02780) or RHTO_03971. Included by getModelFromHomology
- H2O + 1-phosphatidyl-1D-myo-inositol 4-phosphate (1-16:0, 2-18:1) → phosphate + 1-phosphatidyl-1D-myo-inositol (1-16:0, 2-18:1) in the Golgi membrane. PI 4-P phosphatase (1-16:0, 2-18:1), Golgi membrane (EC 3.1.3.-), encoded by RHTO_03093 or RHTO_06596. Included by getModelFromHomology
- H2O + 1-phosphatidyl-1D-myo-inositol 3-phosphate (1-16:1, 2-18:1) → phosphate + 1-phosphatidyl-1D-myo-inositol (1-16:1, 2-18:1) in the Golgi membrane. PI 3-P phosphatase (1-16:1, 2-18:1), Golgi membrane (EC 3.1.3.-), encoded by RHTO_03093 or RHTO_06596. Included by getModelFromHomology
- ATP + 1-phosphatidyl-1D-myo-inositol (1-16:1, 2-18:1) → H+ + ADP + 1-phosphatidyl-1D-myo-inositol 4-phosphate (1-16:1, 2-18:1) in the Golgi membrane. phosphatidylinositol 4-kinase (1-16:1, 2-18:1), Golgi membrane (EC 2.7.1.67), encoded by (RHTO_04987 and RHTO_02780) or RHTO_03971. Included by getModelFromHomology
- H2O + 1-phosphatidyl-1D-myo-inositol 4-phosphate (1-16:1, 2-18:1) → phosphate + 1-phosphatidyl-1D-myo-inositol (1-16:1, 2-18:1) in the Golgi membrane. PI 4-P phosphatase (1-16:1, 2-18:1), Golgi membrane (EC 3.1.3.-), encoded by RHTO_03093 or RHTO_06596. Included by getModelFromHomology
- H2O + 1-phosphatidyl-1D-myo-inositol 3-phosphate (1-18:0, 2-18:1) → phosphate + 1-phosphatidyl-1D-myo-inositol (1-18:0, 2-18:1) in the Golgi membrane. PI 3-P phosphatase (1-18:0, 2-18:1), Golgi membrane (EC 3.1.3.-), encoded by RHTO_03093 or RHTO_06596. Included by getModelFromHomology
- ATP + 1-phosphatidyl-1D-myo-inositol (1-18:0, 2-18:1) → H+ + ADP + 1-phosphatidyl-1D-myo-inositol 4-phosphate (1-18:0, 2-18:1) in the Golgi membrane. phosphatidylinositol 4-kinase (1-18:0, 2-18:1), Golgi membrane (EC 2.7.1.67), encoded by (RHTO_04987 and RHTO_02780) or RHTO_03971. Included by getModelFromHomology
- H2O + 1-phosphatidyl-1D-myo-inositol 4-phosphate (1-18:0, 2-18:1) → phosphate + 1-phosphatidyl-1D-myo-inositol (1-18:0, 2-18:1) in the Golgi membrane. PI 4-P phosphatase (1-18:0, 2-18:1), Golgi membrane (EC 3.1.3.-), encoded by RHTO_03093 or RHTO_06596. Included by getModelFromHomology
- H2O + 1-phosphatidyl-1D-myo-inositol 3-phosphate (1-18:1, 2-18:1) → phosphate + 1-phosphatidyl-1D-myo-inositol (1-18:1, 2-18:1) in the Golgi membrane. PI 3-P phosphatase (1-18:1, 2-18:1), Golgi membrane (EC 3.1.3.-), encoded by RHTO_03093 or RHTO_06596. Included by getModelFromHomology
- ATP + 1-phosphatidyl-1D-myo-inositol (1-18:1, 2-18:1) → H+ + ADP + 1-phosphatidyl-1D-myo-inositol 4-phosphate (1-18:1, 2-18:1) in the Golgi membrane. phosphatidylinositol 4-kinase (1-18:1, 2-18:1), Golgi membrane (EC 2.7.1.67), encoded by (RHTO_04987 and RHTO_02780) or RHTO_03971. Included by getModelFromHomology
- H2O + 1-phosphatidyl-1D-myo-inositol 4-phosphate (1-18:1, 2-18:1) → phosphate + 1-phosphatidyl-1D-myo-inositol (1-18:1, 2-18:1) in the Golgi membrane. PI 4-P phosphatase (1-18:1, 2-18:1), Golgi membrane (EC 3.1.3.-), encoded by RHTO_03093 or RHTO_06596. Included by getModelFromHomology

Subsystem: Inositol phosphate metabolism